Equation: a medium-chain fatty acyl-CoA + 5 (S)-methylmalonyl-CoA + 5 malonyl-CoA + 22 NADPH + 32 H(+) = a mycoketide-CoA + 10 CO2 + 22 NADP(+) + 10 CoA + 11 H2O
Left side:
- a medium-chain fatty acyl-CoA [medium-chain fatty acyl-CoA(4−)]: CHEBI:90546; formula C22H31N7O17P3SR, charge -4; SMILES *C(=O)SCCNC(=O)CCNC(=O)[C@H](O)C(C)(C)COP(=O)([O-])OP(=O)([O-])OC[C@H]1O[C@@H](n2cnc3c(N)ncnc32)[C@H](O)[C@@H]1OP(=O)([O-])[O-]
- 5 x (S)-methylmalonyl-CoA [(S)-methylmalonyl-CoA(5−)]: CHEBI:57327; formula C25H35N7O19P3S, charge -5; SMILES C[C@@H](C(=O)[O-])C(=O)SCCNC(=O)CCNC(=O)[C@H](O)C(C)(C)COP(=O)([O-])OP(=O)([O-])OC[C@H]1O[C@@H](n2cnc3c(N)ncnc32)[C@H](O)[C@@H]1OP(=O)([O-])[O-]
- 5 x malonyl-CoA [malonyl-CoA(5−)]: CHEBI:57384; formula C24H33N7O19P3S, charge -5; SMILES CC(C)(COP(=O)([O-])OP(=O)([O-])OC[C@H]1O[C@@H](n2cnc3c(N)ncnc32)[C@H](O)[C@@H]1OP(=O)([O-])[O-])[C@@H](O)C(=O)NCCC(=O)NCCSC(=O)CC(=O)[O-]
- 22 x NADPH [NADPH(4−)]: CHEBI:57783; formula C21H26N7O17P3, charge -4; SMILES NC(=O)C1=CN([C@@H]2O[C@H](COP(=O)([O-])OP(=O)([O-])OC[C@H]3O[C@@H](n4cnc5c(N)ncnc54)[C@H](OP(=O)([O-])[O-])[C@@H]3O)[C@@H](O)[C@H]2O)C=CC1
- 32 x H(+) [hydron]: CHEBI:15378; formula H, charge 1; SMILES [H+]
Right side:
- a mycoketide-CoA [mycoketide-CoA(4−)]: CHEBI:142474; formula C47H83N7O16P3SR, charge -4; SMILES *C[C@H](C)CCC[C@H](C)CCC[C@H](C)CCC[C@H](C)CCC[C@H](C)CCCSCCNC(=O)CCNC(=O)[C@H](O)C(C)(C)COP(=O)([O-])OP(=O)([O-])OC[C@H]1O[C@@H](n2cnc3c(N)ncnc32)[C@H](O)[C@@H]1OP(=O)([O-])[O-]
- 10 x CO2 [carbon dioxide]: CHEBI:16526; formula CO2, charge 0; SMILES O=C=O
- 10 x CoA [coenzyme A(4−)]: CHEBI:57287; formula C21H32N7O16P3S, charge -4; SMILES CC(C)(COP(=O)([O-])OP(=O)([O-])OC[C@H]1O[C@@H](n2cnc3c(N)ncnc32)[C@H](O)[C@@H]1OP(=O)([O-])[O-])[C@@H](O)C(=O)NCCC(=O)NCCS
- 22 x NADP(+) [NADP(3−)]: CHEBI:58349; formula C21H25N7O17P3, charge -3; SMILES NC(=O)c1ccc[n+]([C@@H]2O[C@H](COP(=O)([O-])OP(=O)([O-])OC[C@H]3O[C@@H](n4cnc5c(N)ncnc54)[C@H](OP(=O)([O-])[O-])[C@@H]3O)[C@@H](O)[C@H]2O)c1
- 11 x H2O [water]: CHEBI:15377; formula H2O, charge 0; SMILES O
Reaction SMILES (left to right): *C(=O)SCCNC(=O)CCNC(=O)[C@H](O)C(C)(C)COP(=O)([O-])OP(=O)([O-])OC[C@H]1O[C@@H](N2C=NC3=C2N=CN=C3N)[C@H](O)[C@@H]1OP(=O)([O-])[O-].C[C@@H](C(=O)[O-])C(=O)SCCNC(=O)CCNC(=O)[C@H](O)C(C)(C)COP(=O)([O-])OP(=O)([O-])OC[C@H]1O[C@@H](N2C=NC3=C2N=CN=C3N)[C@H](O)[C@@H]1OP(=O)([O-])[O-].C[C@@H](C(=O)[O-])C(=O)SCCNC(=O)CCNC(=O)[C@H](O)C(C)(C)COP(=O)([O-])OP(=O)([O-])OC[C@H]1O[C@@H](N2C=NC3=C2N=CN=C3N)[C@H](O)[C@@H]1OP(=O)([O-])[O-].C[C@@H](C(=O)[O-])C(=O)SCCNC(=O)CCNC(=O)[C@H](O)C(C)(C)COP(=O)([O-])OP(=O)([O-])OC[C@H]1O[C@@H](N2C=NC3=C2N=CN=C3N)[C@H](O)[C@@H]1OP(=O)([O-])[O-].C[C@@H](C(=O)[O-])C(=O)SCCNC(=O)CCNC(=O)[C@H](O)C(C)(C)COP(=O)([O-])OP(=O)([O-])OC[C@H]1O[C@@H](N2C=NC3=C2N=CN=C3N)[C@H](O)[C@@H]1OP(=O)([O-])[O-].C[C@@H](C(=O)[O-])C(=O)SCCNC(=O)CCNC(=O)[C@H](O)C(C)(C)COP(=O)([O-])OP(=O)([O-])OC[C@H]1O[C@@H](N2C=NC3=C2N=CN=C3N)[C@H](O)[C@@H]1OP(=O)([O-])[O-].CC(C)(COP(=O)([O-])OP(=O)([O-])OC[C@H]1O[C@@H](N2C=NC3=C2N=CN=C3N)[C@H](O)[C@@H]1OP(=O)([O-])[O-])[C@@H](O)C(=O)NCCC(=O)NCCSC(=O)CC(=O)[O-].CC(C)(COP(=O)([O-])OP(=O)([O-])OC[C@H]1O[C@@H](N2C=NC3=C2N=CN=C3N)[C@H](O)[C@@H]1OP(=O)([O-])[O-])[C@@H](O)C(=O)NCCC(=O)NCCSC(=O)CC(=O)[O-].CC(C)(COP(=O)([O-])OP(=O)([O-])OC[C@H]1O[C@@H](N2C=NC3=C2N=CN=C3N)[C@H](O)[C@@H]1OP(=O)([O-])[O-])[C@@H](O)C(=O)NCCC(=O)NCCSC(=O)CC(=O)[O-].CC(C)(COP(=O)([O-])OP(=O)([O-])OC[C@H]1O[C@@H](N2C=NC3=C2N=CN=C3N)[C@H](O)[C@@H]1OP(=O)([O-])[O-])[C@@H](O)C(=O)NCCC(=O)NCCSC(=O)CC(=O)[O-].CC(C)(COP(=O)([O-])OP(=O)([O-])OC[C@H]1O[C@@H](N2C=NC3=C2N=CN=C3N)[C@H](O)[C@@H]1OP(=O)([O-])[O-])[C@@H](O)C(=O)NCCC(=O)NCCSC(=O)CC(=O)[O-].NC(=O)C1=CN([C@@H]2O[C@H](COP(=O)([O-])OP(=O)([O-])OC[C@H]3O[C@@H](N4C=NC5=C4N=CN=C5N)[C@H](OP(=O)([O-])[O-])[C@@H]3O)[C@@H](O)[C@H]2O)C=CC1.NC(=O)C1=CN([C@@H]2O[C@H](COP(=O)([O-])OP(=O)([O-])OC[C@H]3O[C@@H](N4C=NC5=C4N=CN=C5N)[C@H](OP(=O)([O-])[O-])[C@@H]3O)[C@@H](O)[C@H]2O)C=CC1.NC(=O)C1=CN([C@@H]2O[C@H](COP(=O)([O-])OP(=O)([O-])OC[C@H]3O[C@@H](N4C=NC5=C4N=CN=C5N)[C@H](OP(=O)([O-])[O-])[C@@H]3O)[C@@H](O)[C@H]2O)C=CC1.NC(=O)C1=CN([C@@H]2O[C@H](COP(=O)([O-])OP(=O)([O-])OC[C@H]3O[C@@H](N4C=NC5=C4N=CN=C5N)[C@H](OP(=O)([O-])[O-])[C@@H]3O)[C@@H](O)[C@H]2O)C=CC1.NC(=O)C1=CN([C@@H]2O[C@H](COP(=O)([O-])OP(=O)([O-])OC[C@H]3O[C@@H](N4C=NC5=C4N=CN=C5N)[C@H](OP(=O)([O-])[O-])[C@@H]3O)[C@@H](O)[C@H]2O)C=CC1.NC(=O)C1=CN([C@@H]2O[C@H](COP(=O)([O-])OP(=O)([O-])OC[C@H]3O[C@@H](N4C=NC5=C4N=CN=C5N)[C@H](OP(=O)([O-])[O-])[C@@H]3O)[C@@H](O)[C@H]2O)C=CC1.NC(=O)C1=CN([C@@H]2O[C@H](COP(=O)([O-])OP(=O)([O-])OC[C@H]3O[C@@H](N4C=NC5=C4N=CN=C5N)[C@H](OP(=O)([O-])[O-])[C@@H]3O)[C@@H](O)[C@H]2O)C=CC1.NC(=O)C1=CN([C@@H]2O[C@H](COP(=O)([O-])OP(=O)([O-])OC[C@H]3O[C@@H](N4C=NC5=C4N=CN=C5N)[C@H](OP(=O)([O-])[O-])[C@@H]3O)[C@@H](O)[C@H]2O)C=CC1.NC(=O)C1=CN([C@@H]2O[C@H](COP(=O)([O-])OP(=O)([O-])OC[C@H]3O[C@@H](N4C=NC5=C4N=CN=C5N)[C@H](OP(=O)([O-])[O-])[C@@H]3O)[C@@H](O)[C@H]2O)C=CC1.NC(=O)C1=CN([C@@H]2O[C@H](COP(=O)([O-])OP(=O)([O-])OC[C@H]3O[C@@H](N4C=NC5=C4N=CN=C5N)[C@H](OP(=O)([O-])[O-])[C@@H]3O)[C@@H](O)[C@H]2O)C=CC1.NC(=O)C1=CN([C@@H]2O[C@H](COP(=O)([O-])OP(=O)([O-])OC[C@H]3O[C@@H](N4C=NC5=C4N=CN=C5N)[C@H](OP(=O)([O-])[O-])[C@@H]3O)[C@@H](O)[C@H]2O)C=CC1.NC(=O)C1=CN([C@@H]2O[C@H](COP(=O)([O-])OP(=O)([O-])OC[C@H]3O[C@@H](N4C=NC5=C4N=CN=C5N)[C@H](OP(=O)([O-])[O-])[C@@H]3O)[C@@H](O)[C@H]2O)C=CC1.NC(=O)C1=CN([C@@H]2O[C@H](COP(=O)([O-])OP(=O)([O-])OC[C@H]3O[C@@H](N4C=NC5=C4N=CN=C5N)[C@H](OP(=O)([O-])[O-])[C@@H]3O)[C@@H](O)[C@H]2O)C=CC1.NC(=O)C1=CN([C@@H]2O[C@H](COP(=O)([O-])OP(=O)([O-])OC[C@H]3O[C@@H](N4C=NC5=C4N=CN=C5N)[C@H](OP(=O)([O-])[O-])[C@@H]3O)[C@@H](O)[C@H]2O)C=CC1.NC(=O)C1=CN([C@@H]2O[C@H](COP(=O)([O-])OP(=O)([O-])OC[C@H]3O[C@@H](N4C=NC5=C4N=CN=C5N)[C@H](OP(=O)([O-])[O-])[C@@H]3O)[C@@H](O)[C@H]2O)C=CC1.NC(=O)C1=CN([C@@H]2O[C@H](COP(=O)([O-])OP(=O)([O-])OC[C@H]3O[C@@H](N4C=NC5=C4N=CN=C5N)[C@H](OP(=O)([O-])[O-])[C@@H]3O)[C@@H](O)[C@H]2O)C=CC1.NC(=O)C1=CN([C@@H]2O[C@H](COP(=O)([O-])OP(=O)([O-])OC[C@H]3O[C@@H](N4C=NC5=C4N=CN=C5N)[C@H](OP(=O)([O-])[O-])[C@@H]3O)[C@@H](O)[C@H]2O)C=CC1.NC(=O)C1=CN([C@@H]2O[C@H](COP(=O)([O-])OP(=O)([O-])OC[C@H]3O[C@@H](N4C=NC5=C4N=CN=C5N)[C@H](OP(=O)([O-])[O-])[C@@H]3O)[C@@H](O)[C@H]2O)C=CC1.NC(=O)C1=CN([C@@H]2O[C@H](COP(=O)([O-])OP(=O)([O-])OC[C@H]3O[C@@H](N4C=NC5=C4N=CN=C5N)[C@H](OP(=O)([O-])[O-])[C@@H]3O)[C@@H](O)[C@H]2O)C=CC1.NC(=O)C1=CN([C@@H]2O[C@H](COP(=O)([O-])OP(=O)([O-])OC[C@H]3O[C@@H](N4C=NC5=C4N=CN=C5N)[C@H](OP(=O)([O-])[O-])[C@@H]3O)[C@@H](O)[C@H]2O)C=CC1.NC(=O)C1=CN([C@@H]2O[C@H](COP(=O)([O-])OP(=O)([O-])OC[C@H]3O[C@@H](N4C=NC5=C4N=CN=C5N)[C@H](OP(=O)([O-])[O-])[C@@H]3O)[C@@H](O)[C@H]2O)C=CC1.NC(=O)C1=CN([C@@H]2O[C@H](COP(=O)([O-])OP(=O)([O-])OC[C@H]3O[C@@H](N4C=NC5=C4N=CN=C5N)[C@H](OP(=O)([O-])[O-])[C@@H]3O)[C@@H](O)[C@H]2O)C=CC1.[H+].[H+].[H+].[H+].[H+].[H+].[H+].[H+].[H+].[H+].[H+].[H+].[H+].[H+].[H+].[H+].[H+].[H+].[H+].[H+].[H+].[H+].[H+].[H+].[H+].[H+].[H+].[H+].[H+].[H+].[H+].[H+]>>*C[C@H](C)CCC[C@H](C)CCC[C@H](C)CCC[C@H](C)CCC[C@H](C)CCCSCCNC(=O)CCNC(=O)[C@H](O)C(C)(C)COP(=O)([O-])OP(=O)([O-])OC[C@H]1O[C@@H](N2C=NC3=C2N=CN=C3N)[C@H](O)[C@@H]1OP(=O)([O-])[O-].O=C=O.O=C=O.O=C=O.O=C=O.O=C=O.O=C=O.O=C=O.O=C=O.O=C=O.O=C=O.NC(=O)C1=CC=C[N+]([C@@H]2O[C@H](COP(=O)([O-])OP(=O)([O-])OC[C@H]3O[C@@H](N4C=NC5=C4N=CN=C5N)[C@H](OP(=O)([O-])[O-])[C@@H]3O)[C@@H](O)[C@H]2O)=C1.NC(=O)C1=CC=C[N+]([C@@H]2O[C@H](COP(=O)([O-])OP(=O)([O-])OC[C@H]3O[C@@H](N4C=NC5=C4N=CN=C5N)[C@H](OP(=O)([O-])[O-])[C@@H]3O)[C@@H](O)[C@H]2O)=C1.NC(=O)C1=CC=C[N+]([C@@H]2O[C@H](COP(=O)([O-])OP(=O)([O-])OC[C@H]3O[C@@H](N4C=NC5=C4N=CN=C5N)[C@H](OP(=O)([O-])[O-])[C@@H]3O)[C@@H](O)[C@H]2O)=C1.NC(=O)C1=CC=C[N+]([C@@H]2O[C@H](COP(=O)([O-])OP(=O)([O-])OC[C@H]3O[C@@H](N4C=NC5=C4N=CN=C5N)[C@H](OP(=O)([O-])[O-])[C@@H]3O)[C@@H](O)[C@H]2O)=C1.NC(=O)C1=CC=C[N+]([C@@H]2O[C@H](COP(=O)([O-])OP(=O)([O-])OC[C@H]3O[C@@H](N4C=NC5=C4N=CN=C5N)[C@H](OP(=O)([O-])[O-])[C@@H]3O)[C@@H](O)[C@H]2O)=C1.NC(=O)C1=CC=C[N+]([C@@H]2O[C@H](COP(=O)([O-])OP(=O)([O-])OC[C@H]3O[C@@H](N4C=NC5=C4N=CN=C5N)[C@H](OP(=O)([O-])[O-])[C@@H]3O)[C@@H](O)[C@H]2O)=C1.NC(=O)C1=CC=C[N+]([C@@H]2O[C@H](COP(=O)([O-])OP(=O)([O-])OC[C@H]3O[C@@H](N4C=NC5=C4N=CN=C5N)[C@H](OP(=O)([O-])[O-])[C@@H]3O)[C@@H](O)[C@H]2O)=C1.NC(=O)C1=CC=C[N+]([C@@H]2O[C@H](COP(=O)([O-])OP(=O)([O-])OC[C@H]3O[C@@H](N4C=NC5=C4N=CN=C5N)[C@H](OP(=O)([O-])[O-])[C@@H]3O)[C@@H](O)[C@H]2O)=C1.NC(=O)C1=CC=C[N+]([C@@H]2O[C@H](COP(=O)([O-])OP(=O)([O-])OC[C@H]3O[C@@H](N4C=NC5=C4N=CN=C5N)[C@H](OP(=O)([O-])[O-])[C@@H]3O)[C@@H](O)[C@H]2O)=C1.NC(=O)C1=CC=C[N+]([C@@H]2O[C@H](COP(=O)([O-])OP(=O)([O-])OC[C@H]3O[C@@H](N4C=NC5=C4N=CN=C5N)[C@H](OP(=O)([O-])[O-])[C@@H]3O)[C@@H](O)[C@H]2O)=C1.NC(=O)C1=CC=C[N+]([C@@H]2O[C@H](COP(=O)([O-])OP(=O)([O-])OC[C@H]3O[C@@H](N4C=NC5=C4N=CN=C5N)[C@H](OP(=O)([O-])[O-])[C@@H]3O)[C@@H](O)[C@H]2O)=C1.NC(=O)C1=CC=C[N+]([C@@H]2O[C@H](COP(=O)([O-])OP(=O)([O-])OC[C@H]3O[C@@H](N4C=NC5=C4N=CN=C5N)[C@H](OP(=O)([O-])[O-])[C@@H]3O)[C@@H](O)[C@H]2O)=C1.NC(=O)C1=CC=C[N+]([C@@H]2O[C@H](COP(=O)([O-])OP(=O)([O-])OC[C@H]3O[C@@H](N4C=NC5=C4N=CN=C5N)[C@H](OP(=O)([O-])[O-])[C@@H]3O)[C@@H](O)[C@H]2O)=C1.NC(=O)C1=CC=C[N+]([C@@H]2O[C@H](COP(=O)([O-])OP(=O)([O-])OC[C@H]3O[C@@H](N4C=NC5=C4N=CN=C5N)[C@H](OP(=O)([O-])[O-])[C@@H]3O)[C@@H](O)[C@H]2O)=C1.NC(=O)C1=CC=C[N+]([C@@H]2O[C@H](COP(=O)([O-])OP(=O)([O-])OC[C@H]3O[C@@H](N4C=NC5=C4N=CN=C5N)[C@H](OP(=O)([O-])[O-])[C@@H]3O)[C@@H](O)[C@H]2O)=C1.NC(=O)C1=CC=C[N+]([C@@H]2O[C@H](COP(=O)([O-])OP(=O)([O-])OC[C@H]3O[C@@H](N4C=NC5=C4N=CN=C5N)[C@H](OP(=O)([O-])[O-])[C@@H]3O)[C@@H](O)[C@H]2O)=C1.NC(=O)C1=CC=C[N+]([C@@H]2O[C@H](COP(=O)([O-])OP(=O)([O-])OC[C@H]3O[C@@H](N4C=NC5=C4N=CN=C5N)[C@H](OP(=O)([O-])[O-])[C@@H]3O)[C@@H](O)[C@H]2O)=C1.NC(=O)C1=CC=C[N+]([C@@H]2O[C@H](COP(=O)([O-])OP(=O)([O-])OC[C@H]3O[C@@H](N4C=NC5=C4N=CN=C5N)[C@H](OP(=O)([O-])[O-])[C@@H]3O)[C@@H](O)[C@H]2O)=C1.NC(=O)C1=CC=C[N+]([C@@H]2O[C@H](COP(=O)([O-])OP(=O)([O-])OC[C@H]3O[C@@H](N4C=NC5=C4N=CN=C5N)[C@H](OP(=O)([O-])[O-])[C@@H]3O)[C@@H](O)[C@H]2O)=C1.NC(=O)C1=CC=C[N+]([C@@H]2O[C@H](COP(=O)([O-])OP(=O)([O-])OC[C@H]3O[C@@H](N4C=NC5=C4N=CN=C5N)[C@H](OP(=O)([O-])[O-])[C@@H]3O)[C@@H](O)[C@H]2O)=C1.NC(=O)C1=CC=C[N+]([C@@H]2O[C@H](COP(=O)([O-])OP(=O)([O-])OC[C@H]3O[C@@H](N4C=NC5=C4N=CN=C5N)[C@H](OP(=O)([O-])[O-])[C@@H]3O)[C@@H](O)[C@H]2O)=C1.NC(=O)C1=CC=C[N+]([C@@H]2O[C@H](COP(=O)([O-])OP(=O)([O-])OC[C@H]3O[C@@H](N4C=NC5=C4N=CN=C5N)[C@H](OP(=O)([O-])[O-])[C@@H]3O)[C@@H](O)[C@H]2O)=C1.CC(C)(COP(=O)([O-])OP(=O)([O-])OC[C@H]1O[C@@H](N2C=NC3=C2N=CN=C3N)[C@H](O)[C@@H]1OP(=O)([O-])[O-])[C@@H](O)C(=O)NCCC(=O)NCCS.CC(C)(COP(=O)([O-])OP(=O)([O-])OC[C@H]1O[C@@H](N2C=NC3=C2N=CN=C3N)[C@H](O)[C@@H]1OP(=O)([O-])[O-])[C@@H](O)C(=O)NCCC(=O)NCCS.CC(C)(COP(=O)([O-])OP(=O)([O-])OC[C@H]1O[C@@H](N2C=NC3=C2N=CN=C3N)[C@H](O)[C@@H]1OP(=O)([O-])[O-])[C@@H](O)C(=O)NCCC(=O)NCCS.CC(C)(COP(=O)([O-])OP(=O)([O-])OC[C@H]1O[C@@H](N2C=NC3=C2N=CN=C3N)[C@H](O)[C@@H]1OP(=O)([O-])[O-])[C@@H](O)C(=O)NCCC(=O)NCCS.CC(C)(COP(=O)([O-])OP(=O)([O-])OC[C@H]1O[C@@H](N2C=NC3=C2N=CN=C3N)[C@H](O)[C@@H]1OP(=O)([O-])[O-])[C@@H](O)C(=O)NCCC(=O)NCCS.CC(C)(COP(=O)([O-])OP(=O)([O-])OC[C@H]1O[C@@H](N2C=NC3=C2N=CN=C3N)[C@H](O)[C@@H]1OP(=O)([O-])[O-])[C@@H](O)C(=O)NCCC(=O)NCCS.CC(C)(COP(=O)([O-])OP(=O)([O-])OC[C@H]1O[C@@H](N2C=NC3=C2N=CN=C3N)[C@H](O)[C@@H]1OP(=O)([O-])[O-])[C@@H](O)C(=O)NCCC(=O)NCCS.CC(C)(COP(=O)([O-])OP(=O)([O-])OC[C@H]1O[C@@H](N2C=NC3=C2N=CN=C3N)[C@H](O)[C@@H]1OP(=O)([O-])[O-])[C@@H](O)C(=O)NCCC(=O)NCCS.CC(C)(COP(=O)([O-])OP(=O)([O-])OC[C@H]1O[C@@H](N2C=NC3=C2N=CN=C3N)[C@H](O)[C@@H]1OP(=O)([O-])[O-])[C@@H](O)C(=O)NCCC(=O)NCCS.CC(C)(COP(=O)([O-])OP(=O)([O-])OC[C@H]1O[C@@H](N2C=NC3=C2N=CN=C3N)[C@H](O)[C@@H]1OP(=O)([O-])[O-])[C@@H](O)C(=O)NCCC(=O)NCCS.[H]O[H].[H]O[H].[H]O[H].[H]O[H].[H]O[H].[H]O[H].[H]O[H].[H]O[H].[H]O[H].[H]O[H].[H]O[H]
Status: approved, chemically balanced.

Enzymes curated in Swiss-Prot (1 proteins, 1 organisms):
- Mycobacterium tuberculosis (strain ATCC 25618 / H37Rv): pks12 (I6XD69; experimental; PMID:15611286, PMID:18613748)

Literature: PMID:15611286

Enzyme classification: EC 2.3.1.295, mycoketide-CoA synthase
Rhea entry RHEA:58028.
